Redox reactions involved in fatty acid synthesis
The redox requirements of proliferating mammalian cells. Aaron M. Hosios, et al. J Biol Chem. 2018 May 18;293(20):7490-7498. PMC5961062, F3

Redox reactions involved in fatty acid synthesis. A, acetyl-CoA can be synthesized from glucose, glutamine, or free acetate, and each pathway relies on different redox cofactors. B, fatty acid synthesis and elongation use two molecules of NADPH per molecule of acetyl-CoA. In this figure, two carbon atoms from acetyl-CoA are added to a fatty acyl-CoA containing n carbon atoms. Substrate oxidation is indicated in blue; substrate reduction is in pink; and transamination is in green. Abbreviations used are: αKG, α-ketoglutarate; OAA, oxaloacetate.
